Organism: Homo sapiens
Assembly: Heterodimer

Components:
KIF3B (Kinesin-like protein KIF3B, UniProt O15066), 1 copy
KIF3A (Kinesin-like protein KIF3A, UniProt Q9Y496), 1 copy

Evidence: physical interaction evidence used in manual assertion (ECO:0000353); intact:EBI-6395355
References: PMID 23750925

Complex: KIF3 complex variant AB
Complex Portal accession: CPX-3138
Also called: heterodimeric kinesin-2 motor complex KIF3; cytoplasmic motor protein complex KIF3

Cytoplasmic, kinesin-2 motor complex involved in tethering the chromosomes to the spindle pole and in chromosome movement. Microtubule-based anterograde translocator for membranous organelles. Exhibits plus end-directed microtubule sliding activity (in vitro). It is unclear if this dimer exists in vivo or whether it is always in complex with KAP3 (Q92845).

Gene Ontology: chromosome movement towards spindle pole (GO:0051305); intraciliary anterograde transport (GO:0035720); plus-end-directed vesicle transport along microtubule (GO:0072383); kinesin complex (GO:0005871); plus-end-directed microtubule motor activity (GO:0008574); microtubule binding (GO:0008017); ATP binding (GO:0005524)